# Proteinase-activated receptors
Organism: Homo sapiens
Source: scConnect, family

Members (4):
F2R, F2RL1, F2RL2, F2RL3